IGHV3-7: innate immunity interactions
Curated in InnateDB. Organism: Homo sapiens.

- Complex of 103 interactors (physical association). anti bait coimmunoprecipitation, peripheral blood, PMID 22278372